Caption: mtDNA damage signals can regulate the sensitivity of ovarian cancer cells to platinum-based drug by modulating the cGAS/STING pathway and cell death signaling pathways. In addition to the apoptotic signaling pathway, signals derived from damaged mtDNA could potentially impact the sensitivity of ovarian cancer cells to platinum-based drugs by influencing antitumor immunity and the cell’s responsiveness to other cell death signals. GSH: glutathione; PUFAs: Polyunsaturated Fatty Acids
Paper: Targeting mitochondria: a novel approach for treating platinum-resistant ovarian cancer. Xin Cui, et al. J Transl Med. 2024;22(NA). PMC11515418, F2
Pathway figure: mtDNA damage signals can regulate the sensitivity of ovarian cancer cells to platinum-based drug by modulating the cGAS/STING pathway and cell death signaling pathways
